arginine vasopressin receptor 1A
KEGG ortholog K04226
Symbol: AVPR1A

Pathways
  Calcium signaling pathway (map04020)
  Phospholipase D signaling pathway (map04072)
  Neuroactive ligand-receptor interaction (map04080)
  Hormone signaling (map04081)
  Vascular smooth muscle contraction (map04270)

Functional classification
  KEGG Orthology (KO) > Brite Hierarchies > Protein families: signaling and cellular processes > G protein-coupled receptors
  G protein-coupled receptors > Rhodopsin family > Peptide > Vasopressin

Genes in model organisms
  Homo sapiens (human): AVPR1A
  Mus musculus (house mouse): Avpr1a
  Rattus norvegicus (rat): Avpr1a
  Danio rerio (zebrafish): avpr1ab, avpr1aa

Cross-references
  GO: 0005000

References
  Thibonnier M et al. Molecular cloning, sequencing, and functional expression of a cDNA encoding the human V1a vasopressin receptor. J Biol Chem 269:3304-10 (1994) PMID:8106369
